GEMM_RNA_motif regulon
Desulfovibrio magneticus RS-1, RegPrecise 3

Biological process: Second messenger response
Effector: Cyclic diguanylate
Regulator family: RF01051
Regulog: GEMM_RNA_motif - Desulfovibrionales
Regulator type: RNA regulatory element
Size: 3 genes in 2 operons
Method: comparative genomics reconstruction; positions are relative to the first gene's start codon

Regulated operons:
- mcp. Element: TGCCCAATAACGCCA... at 15 (score 31.7). Genes: mcp (DMR_38310): Methyl-accepting chemotaxis protein.
- DMR_29160-mcp. Element: AAGTCTGTAAAGCCA... at -241 (score 32.3). Genes: DMR_29160: Cytochrome c family protein; mcp (DMR_29150): Methyl-accepting chemotaxis sensory transducer.
